Reactions recorded in ECMDB (Escherichia coli K-12 MG1655)

2 DG(19:0cycv8c/12:0(3-OH)/0:0) + Cytidine triphosphate + Hydrogen ion => 2 CDP-DG(19:0cycv8c/12:0(3-OH)) + Pyrophosphate (PW_R005607)
DG(19:0cycw8c/10:0/0:0) + Cytidine triphosphate + Hydrogen ion => CDP-DG(19:0cycw8c/10:0) + Pyrophosphate (PW_R005612)
2 DG(19:1(9Z)/16:1(9Z)/0:0) + Cytidine triphosphate + Hydrogen ion => 2 CDP-DG(19:1(9Z)/16:1(9Z)) + Pyrophosphate (PW_R005616)
Water + Pyridoxine 5'-phosphate => Phosphate + Pyridoxine (PMID 21988831)
2 DG(19:iso/10:0(3-OH)/0:0) + Cytidine triphosphate + Hydrogen ion => 2 CDP-DG(19:iso/10:0(3-OH)) + Pyrophosphate (PW_R005620)
2 DG(19:iso/10:0/0:0) + Cytidine triphosphate + Hydrogen ion => 2 CDP-DG(19:iso/10:0) + Pyrophosphate (PW_R005625)
2 DG(19:iso/12:0(3-OH)/0:0) + Cytidine triphosphate + Hydrogen ion => 2 CDP-DG(19:iso/12:0(3-OH)) + Pyrophosphate (PW_R005629)
2 DG(19:iso/12:0/0:0) + Cytidine triphosphate + Hydrogen ion => 2 CDP-DG(19:iso/12:0) + Pyrophosphate (PW_R005634)
2 DG(19:iso/14:0(3-OH)/0:0) + Cytidine triphosphate + Hydrogen ion => 2 CDP-DG(19:iso/14:0(3-OH)) + Pyrophosphate (PW_R005638)
2 DG(19:iso/14:0/0:0) + Cytidine triphosphate + Hydrogen ion => 2 CDP-DG(19:iso/14:0) + Pyrophosphate (PW_R005643)
2 DG(19:iso/17:0cycw7c/0:0) + Cytidine triphosphate + Hydrogen ion => 2 CDP-DG(19:iso/17:0cycw7c) + Pyrophosphate (PW_R005651)
2 DG(19:iso/19:0cycv8c/0:0) + Cytidine triphosphate + Hydrogen ion => 2 CDP-DG(19:iso/19:0cycv8c) + Pyrophosphate (PW_R005657)
2 DG(19:iso/19:iso/0:0) + Cytidine triphosphate + Hydrogen ion => 2 CDP-DG(19:iso/19:iso) + Pyrophosphate (PW_R005661)
CDP-DG(17:0cycw7c/12:0) + L-Serine => PS(17:0cycw7c/12:0) + Cytidine monophosphate + Hydrogen ion (PW_R005544)
6-Phosphonoglucono-D-lactone + Water <=> 6-Phosphogluconic acid + Hydrogen ion (R02035; PMID 22102590, 21988831)
CDP-DG(18:1(11Z)/10:0) + L-Serine => PS(18:1(11Z)/10:0) + Cytidine monophosphate + Hydrogen ion (PW_R005567)
CDP-DG(18:1(11Z)/12:0) + L-Serine => PS(18:1(11Z)/12:0) + Cytidine monophosphate + Hydrogen ion (PW_R005571)
CDP-DG(18:1(11Z)/17:0) + L-Serine => PS(18:1(11Z)/17:0) + Cytidine triphosphate + Hydrogen ion (PW_R005575)
CDP-DG(18:1(11Z)/19:0) + L-Serine => PS(18:1(11Z)/19:0) + Cytidine monophosphate + Hydrogen ion (PW_R005579)
CDP-DG(19:0cycw8c/10:0) + L-Serine => PS(19:0cycw8c/10:0) + Cytidine monophosphate + Hydrogen ion (PW_R005613)
PS(17:0cycw7c/12:0) + Hydrogen ion => PE(17:0cycw7c/12:0) + Carbon dioxide (PW_R005549)
PS(18:0/10:0) + Hydrogen ion => PE(18:0/10:0) + Carbon dioxide (PW_R005557)
PS(18:0/12:0) + Hydrogen ion => PE(18:0/12:0) + Carbon dioxide (PW_R005561)
PS(18:1(11Z)/10:0) + Hydrogen ion => PE(18:1(11Z)/10:0) + Carbon dioxide (PW_R005568)
PS(18:1(11Z)/12:0) + Hydrogen ion => PE(18:1(11Z)/12:0) + Carbon dioxide (PW_R005572)
8-Amino-7-oxononanoate + S-Adenosylmethionine <=> S-Adenosyl-4-methylthio-2-oxobutanoate + 7,8-Diaminononanoate (R03231; PMID 21988831)
PS(18:1(11Z)/17:0) + Hydrogen ion => PE(18:1(11Z)/17:0) + Carbon dioxide (PW_R005576)
PS(18:1(11Z)/19:0) + Hydrogen ion => PE(18:1(11Z)/19:0) + Carbon dioxide (PW_R005580)
PS(19:0cycw8c/10:0) + Hydrogen ion => PE(19:0cycw8c/10:0) + Carbon dioxide (PW_R005614)
2 CDP-DG(17:0cycw7c/19:iso) + Glycerol 3-phosphate => 2 PGP(17:0cycw7c/19:iso) + Cytidine monophosphate + Hydrogen ion (PW_R005553)
2 CDP-DG(18:1(9Z)/12:0(3-OH)) + Glycerol 3-phosphate => 2 PGP(18:1(9Z)/12:0(3-OH)) + Cytidine monophosphate + Hydrogen ion (PW_R005587)
2 CDP-DG(19:0/16:1(9Z)) + Glycerol 3-phosphate => 2 PGP(19:0/16:1(9Z)) + Cytidine monophosphate + Hydrogen ion (PW_R005591)
2 CDP-DG(19:0/18:1(11Z)) + Glycerol 3-phosphate => 2 PGP(19:0/18:1(11Z)) + Cytidine monophosphate + Hydrogen ion (PW_R005597)
2 CDP-DG(19:0cycv8c/10:0(3-OH)) + Glycerol 3-phosphate => 2 PGP(19:0cycv8c/10:0(3-OH)) + Cytidine monophosphate + Hydrogen ion (PW_R005603)
2 CDP-DG(19:0cycv8c/12:0(3-OH)) + Glycerol 3-phosphate => 2 PGP(19:0cycv8c/12:0(3-OH)) + Cytidine monophosphate + Hydrogen ion (PW_R005608)
Cysteinylglycine + Water => L-Cysteine + Glycine (R00899; PMID 21988831)
[2Fe-2S] iron-sulfur cluster + S-Adenosylmethionine + Dethiobiotin => [2Fe-1S] desulfurated iron-sulfur cluster + Biotin + 5'-Deoxyadenosine + Hydrogen ion + L-Methionine (PMID 21988831)
2 CDP-DG(19:1(9Z)/16:1(9Z)) + Glycerol 3-phosphate => 2 PGP(19:1(9Z)/16:1(9Z)) + Cytidine monophosphate + Hydrogen ion (PW_R005617)
2 CDP-DG(19:iso/10:0(3-OH)) + Glycerol 3-phosphate => 2 PGP(19:iso/10:0(3-OH)) + Cytidine monophosphate + Hydrogen ion (PW_R005621)
2 CDP-DG(19:iso/10:0) + Glycerol 3-phosphate => 2 PGP(19:iso/10:0) + Cytidine monophosphate + Hydrogen ion (PW_R005626)
2 CDP-DG(19:iso/12:0(3-OH)) + Glycerol 3-phosphate => 2 PGP(19:iso/12:0(3-OH)) + Cytidine monophosphate + Hydrogen ion (PW_R005630)
2 CDP-DG(19:iso/12:0) + Glycerol 3-phosphate => 2 PGP(19:iso/12:0) + Cytidine monophosphate + Hydrogen ion (PW_R005635)
2 CDP-DG(19:iso/14:0(3-OH)) + Glycerol 3-phosphate => 2 PGP(19:iso/14:0(3-OH)) + Cytidine monophosphate + Hydrogen ion (PW_R005639)
2 CDP-DG(19:iso/14:0) + Glycerol 3-phosphate => 2 PGP(19:iso/14:0) + Cytidine monophosphate + Hydrogen ion (PW_R005644)
2 CDP-DG(19:iso/17:0cycw7c) + Glycerol 3-phosphate => 2 PGP(19:iso/17:0cycw7c) + Cytidine monophosphate + Hydrogen ion (PW_R005653)
2 CDP-DG(19:iso/19:0cycv8c) + Glycerol 3-phosphate => 2 PGP(19:iso/19:0cycv8c) + Cytidine monophosphate + Hydrogen ion (PW_R005658)
2 CDP-DG(19:iso/19:iso) + Glycerol 3-phosphate => 2 PGP(19:iso/19:iso) + Cytidine monophosphate + Hydrogen ion (PW_R005662)
L-Alanine + Pimeloyl-[acyl-carrier protein] => 8-Amino-7-oxononanoate + acyl carrier protein + Carbon dioxide (PMID 21988831)
2 PGP(17:0cycw7c/19:iso) + Water => 2 PG(17:0cycw7c/19:iso) + Phosphate (PW_R005554)
2 PGP(10:0/10:0) + Water => 2 PG(10:0/10:0) + Phosphate (PW_R005560)
2 PGP(18:1(11Z)/19:0) + Water => 2 PG(18:1(11Z)/19:0) + Phosphate (PW_R005583)
2 PGP(18:1(9Z)/12:0(3-OH)) + Water => 2 PG(18:1(9Z)/12:0(3-OH)) + Phosphate (PW_R005588)
2 PGP(19:0/16:1(9Z)) + Water => 2 PG(19:0/16:1(9Z)) + Phosphate (PW_R005592)
2 PGP(19:0/18:1(11Z)) + Water => 2 PG(19:0/18:1(11Z)) + Phosphate (PW_R005598)
2 PGP(19:0cycv8c/10:0(3-OH)) + Water => 2 PG(19:0cycv8c/10:0(3-OH)) + Phosphate (PW_R005604)
2 PGP(19:0cycv8c/12:0(3-OH)) + Water => 2 PG(19:0cycv8c/12:0(3-OH)) + Phosphate (PW_R005609)
2 PGP(19:1(9Z)/16:1(9Z)) + Water => 2 PG(19:1(9Z)/16:1(9Z)) + Phosphate (PW_R005618)
2 PGP(19:iso/10:0(3-OH)) + Water => 2 PG(19:iso/10:0(3-OH)) + Phosphate (PW_R005622)
S-Adenosylmethionine + Malonyl-CoA => S-Adenosylhomocysteine + malonyl-CoA methyl ester (PMID 21988831)
2 PGP(19:iso/10:0) + Water => 2 PG(19:iso/10:0) + Phosphate (PW_R005627)